OptFlux repository model AraGEM: Monoterpenoid biosynthesis
Organism: Arabidopsis thaliana
3 reactions and 2 genes.

reaction | equation | compartment | EC | gene rule | PMID
myrcene/ocimene synthase, putative | Geranyl diphosphate + H2O_c -> Sabinene hydrate + Pyrophosphate_c | cytosol | 4.2.3.11 | TPS-CIN | -
terpene synthase/cyclase family protein | Geranyl diphosphate -> (-)-alpha-Pinene + Pyrophosphate_c | cytosol | 4.2.3.14 | TPS02 | -
terpene synthase/cyclase family protein | Geranyl diphosphate -> (-)-beta-Pinene + Pyrophosphate_c | cytosol | 4.2.3.14 | TPS02 | -